MNXR106000: Major Facilitator(MFS)

Reaction: pyruvate [side 1] + butanoate [side 2] = pyruvate [side 2] + butanoate [side 1]
Mass and charge balanced. Transport between compartments.
Compounds:
- pyruvate (MNXM23; chebi:15361), C3H3O3, charge -1, SMILES CC(=O)C(=O)[O-]
- butanoate (MNXM458; chebi:17968), C4H7O2, charge -1, SMILES CCCC(=O)[O-]
EC numbers: 2.A.1.13.1

The same reaction in each source database:
- BiGG r2098 (Major Facilitator(MFS)): Pyruvate [cytosol] + Butyrate (n-C4:0) [extracellular] = Butyrate (n-C4:0) [cytosol] + Pyruvate [extracellular]
- VMH r2098: Butyrate [cytosol] + Pyruvate [extracellular] => Pyruvate [cytosol] + Butyrate [extracellular]
